Regulon: SCO5552 regulon
Species: Streptomyces coelicolor A3(2)
Database: Abasy Atlas

Activated targets (36):
- SCO2616: weak evidence
- groL2 (SCO4296): weak evidence
- eno1 (SCO3096): weak evidence
- leuC (SCO5553): strong evidence
- atpA (SCO5371): weak evidence
- atpD (SCO5373): weak evidence
- SCO1657: weak evidence
- SCO3899: weak evidence
- SCO5881, response regulator: weak evidence
- SCO0884: weak evidence
- SCO4253: weak evidence
- SCO5657: weak evidence
- rpoA (SCO4729): weak evidence
- gltX (SCO5547): weak evidence
- pheS (SCO1595): weak evidence
- pgk (SCO1946): weak evidence
- SCO5477, oligopeptide-binding lipoprotein: weak evidence
- ilvE (SCO5523): weak evidence
- SCO4881, polysaccharide biosynthesis related protein: weak evidence
- SCO7271: weak evidence
- redD (SCO5877), transcriptional regulator RedD: weak evidence
- SCO6265, gamma-butyrolactone binding protein: strong evidence
- SCO6266, ScbA protein: strong evidence
- sucC1 (SCO4808): weak evidence
- SCO3835: weak evidence
- dnaK (SCO3671): weak evidence
- def4 (SCO5221): weak evidence
- SCO0606: weak evidence
- tal2 (SCO1936): weak evidence
- tig (SCO2620): weak evidence
- hpd (SCO2927), 4-hydroxyphenylpyruvate dioxygenase: weak evidence
- SCO1081: weak evidence
- SCO5113: weak evidence
- SCO2103: strong evidence
- ahcY (SCO3023): weak evidence
- tuf1 (SCO4662): weak evidence

Repressed targets (24):
- tsf (SCO5625): weak evidence
- SCO0199, alcohol dehydrogenase: weak evidence
- SCO2367: weak evidence
- SCO2368: weak evidence
- mdh (SCO4827), malate dehydrogenase: weak evidence
- SCO0379, catalase: weak evidence
- folD (SCO4824): weak evidence
- SCO0641: weak evidence
- SCO4142, phosphate-binding protein precursor: weak evidence
- SCO5088, actinorhodin polyketide beta-ketoacyl synthase beta subunit: weak evidence
- SCO5080, hydrolase: weak evidence
- SCO6277: weak evidence
- fba (SCO3649): weak evidence
- SCO6283: weak evidence
- SCO4809: weak evidence
- SCO0200: weak evidence
- SCO4277: weak evidence
- sodF1 (SCO2633), superoxide dismutase [Fe-Zn]: weak evidence
- SCO5075, oxidoreductase: weak evidence
- SCO5078: weak evidence
- SCO5079: weak evidence
- actII-4 (SCO5085), actinorhodin cluster activator protein: weak evidence
- SCO0999, superoxide dismutase: weak evidence
- SCO4912: weak evidence

Targets with no stated sign (31):
- SCO4193: weak evidence
- SCO2912: weak evidence
- SCO2910, cysteine synthase: weak evidence
- SCO2911, hypothetical protein: weak evidence
- SCO1553: weak evidence
- SCO1552: weak evidence
- leuD (SCO5554): weak evidence
- leuB (SCO5522): strong evidence
- SCO5552: strong evidence
- SCO5413: weak evidence
- SCO1707: weak evidence
- SCO6101: weak evidence
- SCO6102: weak evidence
- cysH (SCO6100): weak evidence
- SCO5395: weak evidence
- cysC (SCO6099): weak evidence
- SCO6510: weak evidence
- SCO5277: weak evidence
- SCO4165: weak evidence
- SCO4164: weak evidence
- thiL (SCO5562): weak evidence
- thiD (SCO5563): weak evidence
- SCO6098: weak evidence
- SCO5513: weak evidence
- SCO5512: weak evidence
- SCO6097: weak evidence
- SCO5178, molybdopterin biosynthesis-like protein MoeZ: weak evidence
- SCO2999: weak evidence
- ilvC1 (SCO5514): weak evidence
- pyrG (SCO1776): weak evidence
- ilvD (SCO3345): weak evidence
